CBSS-562.2.peg.633 (SEED subsystem)

Functional roles, each with the reactions it catalyses.

Dephospho-CoA kinase (EC 2.7.1.24)
  ATP + Dephospho-CoA <=> ADP + CoA + H+ (rxn00100)

Class: Clustering-based subsystems